Organism: Xanthomonas oryzae pv. oryzae (strain MAFF 311018)

Member: Glucans biosynthesis glucosyltransferase H, gene opgH (XOO3782), UniProt Q2NYU0, EC 2.4.1.-
  Location: Cell inner membrane; Multi-pass membrane protein
  Function: Involved in the biosynthesis of osmoregulated periplasmic glucans (OPGs).
  Evidence for the pathway: by sequence model

Pathway: osmoregulated periplasmic glucan (OPG) biosynthesis (glycan metabolism) in Xanthomonas oryzae pv. oryzae (strain MAFF 311018).
